Polyphenols inhibiting pro-tumor signaling cascades by regulating RAS dual-axis balance
Advances in Understanding Renin–Angiotensin System-Mediated Anti-Tumor Activity of Natural Polyphenols. Ximing Wu, et al. Biomolecules. 2025 Nov;15(11). PMC12650386, F3

Schematic of polyphenols inhibiting pro-tumor signaling cascades by regulating RAS dual-axis balance. Polyphenols: the central regulatory molecule (e.g., EGCG, resveratrol), which inhibits the pro-tumor axis and activates the anti-tumor axis [58,90]. RAS dual-axis: pro-tumor axis (ACE/AngII/AT1R), activates downstream pathways including NOX (inducing oxidative stress and inflammation) and Wnt (promoting angiogenesis and metastasis) [95,97]. Anti-tumor axis (ACE2/Ang(1-7)/AT2R): inhibits downstream pro-tumor pathways such as MAPK (reducing cell proliferation) and PI3K/ERK (inducing cell death) [51,99]. Tumor microenvironment indicates the comprehensive regulatory effect of polyphenols on the tumor microenvironment (e.g., reducing pro-inflammatory cytokines) [39]

Possible Homo sapiens genes, matched automatically to the figure's text: KRAS, HRAS, NRAS, ACE2, MAPK1, MAPK3, MAPK11, MAPK12, MAPK13, MAPK14, MAPK8, MAPK9, MAPK10, ACE, ANGPT2, VPS51, AGTR1, PIK3CA, PIK3CB, PIK3CD, PIK3CG, PIK3R3, PIK3R4, PIK3R5, PIK3R6, PIK3R1, PIK3R2, EPHB2, WNT1, WNT2, WNT2B, WNT3, WNT3A, WNT4, WNT6, WNT7A, WNT7B, WNT8A, WNT8B, WNT9A, WNT9B, WNT10A, WNT10B, WNT11, WNT16, WNT5A, WNT5B
